Relations of Homo sapiens PLEKHG5 in Comparative Toxicogenomics Database, through Pathway Commons
Gene-to-gene relations here were derived automatically, often by joining two papers through a shared chemical. They need not mean that one gene acts on the other.

PLEKHG5 is affected by 17beta-estradiol [PMID 23019147]; 4,4'-sulfonyldiphenol [PMID 31601247]; CGP 52608 [PMID 28238834]; Copper [PMID 30911355]; FR900359 [PMID 37730182]; Nor-9-carboxy-delta9-THC [PMID 30521419]; Resveratrol [PMID 23557933]; acrolein [PMID 32699268, 32845096]; acrylamide [PMID 32763439]; all-trans-retinoic acid [PMID 33167477]; alpha-pinene [PMID 32699268]; amosite asbestos [PMID 29626692]; aristolochic acid A [PMID 33212167]; benzo[a]pyrene [PMID 27901495, 30157460]; benzo[e]pyrene [PMID 30157460]; bisphenol A [PMID 31601247]; butanal [PMID 26079696]; caffeine [PMID 35688186]; chelator [PMID 30911355]; cisplatin [PMID 27392435]; copper(II) sulfate [PMID 19549813]; crocidolite asbestos [PMID 29626692]; cyclosporin A [PMID 27989131]; doxorubicin [PMID 29803840]; methapyrilene [PMID 30157460].
PLEKHG5 is affected by ozone [PMID 32699268, 32845096]; paracetamol [PMID 29067470, 33387578]; propanal [PMID 26079696]; silicon dioxide [PMID 25895662]; urethane [PMID 28818685]; valproic acid [PMID 25979313, 29154799]; volatile organic compound [PMID 32699268].
PLEKHG5 is in a complex with RORA.